Target: FCRL6
Organism: Homo sapiens
Identifier: Q6DN72
Protein name: Fc receptor-like protein 6

Regulation collected from pathway and interaction resources:
1. NRP2 (Neuropilin-2) acts on FCRL6 [Cellinker; PMID 32589946]
2. SPI1 (Transcription factor PU.1) induces transcription of FCRL6 [ExTRI, SIGNOR; PMID 12695521]

Intercellular roles and location: adhesion, cell adhesion, cell surface, extracellular, plasma membrane, plasma membrane transmembrane, receptor, transmembrane, transmembrane predicted